TraR regulon
Agrobacterium tumefaciens, CollecTF

Regulator gene: P33905

Activated targets (2):
- pTi_089: site ACGTGCAGATCTGCACAT at NC_002377.1:107011-107028, Beta-gal reporter assay, EMSA, Site directed mutagenesis, PMID 15720554
- pTi_028: site TCGTGAAAAATTGCACGT at NC_002377.1:37366-37383, Beta-gal reporter assay, EMSA, Site directed mutagenesis, PMID 15720554
